Polypeptide chain elongation in Shewanella oneidensis (strain ATCC 700550 / JCM 31522 / CIP 106686 / LMG 19005 / NCIMB 14063 / MR-1)

Class: Protein biosynthesis

Member: Elongation factor P, gene efp (SO_2328), UniProt Q8EEP9
  Location: Cytoplasm
  Function: Involved in peptide bond synthesis. Stimulates efficient translation and peptide-bond synthesis on native or reconstituted 70S ribosomes in vitro. Probably functions indirectly by altering the affinity of the ribosome for aminoacyl-tRNA, thus increasing their reactivity as acceptors for peptidyl transferase.
  Evidence for the pathway: by sequence model
